# 20-O-methyltransferase
KEGG ortholog K16034
Symbol: asm7

Reactions catalysed
* 19-Chloroproansamitocin <=> 20-O-Methyl-19-chloroproansamitocin (R09852)

Pathways
* Biosynthesis of ansamycins (map01051)
* Type I polyketide structures (map01052)
* Biosynthesis of secondary metabolites (map01110)
